# (+)-caryolan-1-ol synthase
EC 4.2.1.138
Class: Lyases > Carbon-oxygen lyases > Hydro-lyases
Systematic name: (+)-beta-caryophyllene hydrolase [cyclizing, (+)-caryolan-1-ol-forming]
Also called: GcoA

Reaction:
* (+)-beta-caryophyllene + H2O = (+)-caryolan-1-ol

Reactions in KEGG:
* (+)-beta-Caryophyllene + H2O <=> (+)-Caryolan-1-ol (R09835)

Substrates:
* (+)-beta-caryophyllene; H2O

Products:
* (+)-caryolan-1-ol

Pathways:
* Sesquiterpenoid and triterpenoid biosynthesis (map00909)

Comment:
* A multifunctional enzyme which also forms (+)-beta-caryophyllene from farnesyl diphosphate [EC 4.2.3.89, (+)-beta-caryophyllene synthase].

Orthologs:
* (+)-beta-caryophyllene/(+)-caryolan-1-ol synthase (gcoA, K18111)

History:
* EC 4.2.1.138 created 2011 as EC 3.7.1.15, transferred 2013 to EC 4.2.1.138

References:
* Nakano C et al. Characterization of a novel sesquiterpene cyclase involved in (+)-caryolan-1-ol biosynthesis in Streptomyces griseus. J Biol Chem 286:27980-7 (2011) PMID:21693706
